Reaction: dolichyl-beta-D-mannosyl-phosphate dolichylphosphohydrolase
KEGG reaction R01328

Equation:
Dolichyl phosphate D-mannose + H2O <=> Dolichyl phosphate + D-Mannose

Compounds:
- H2O (C00001, H2O)
- Dolichyl phosphate (C00110, C20H37O4P(C5H8)n)
- D-Mannose (C00159, C6H12O6)
- Dolichyl phosphate D-mannose (C03862, C26H47O9P(C5H8)n)

Substrate-product pairs:
- Dolichyl phosphate / Dolichyl phosphate D-mannose (RC00005)
- D-Mannose / Dolichyl phosphate D-mannose (RC00078)

Enzymes:
- dolichylphosphate-mannose phosphodiesterase (EC 3.1.4.49)

Cross-references:
- RHEA: 12992
